Organism: Haemophilus influenzae (strain PittGG)

Sub-pathway: malonyl-CoA from acetyl-CoA
Step 1 of 1: Acetyl-coenzyme A carboxylase carboxyl transferase subunit beta, gene accD (CGSHiGG_01705), UniProt A5UF50, EC 2.1.3.15
  N(6)-carboxybiotinyl-L-lysyl-[protein] + acetyl-CoA = N(6)-biotinyl-L-lysyl-[protein] + malonyl-CoA [RHEA:54728]
  Cofactors: Zn(2+)
  Location: Cytoplasm
  Evidence for the pathway: by sequence model

Pathway: malonyl-CoA biosynthesis (lipid metabolism) in Haemophilus influenzae (strain PittGG).
